Equation: D-arabinitol + NAD(+) = D-xylulose + NADH + H(+)
Left side:
- D-arabinitol: CHEBI:18333; formula C5H12O5, charge 0; SMILES OC[C@@H](O)C(O)[C@H](O)CO
- NAD(+) [NAD(1−)]: CHEBI:57540; formula C21H26N7O14P2, charge -1; SMILES NC(=O)c1ccc[n+]([C@@H]2O[C@H](COP(=O)([O-])OP(=O)([O-])OC[C@H]3O[C@@H](n4cnc5c(N)ncnc54)[C@H](O)[C@@H]3O)[C@@H](O)[C@H]2O)c1
Right side:
- D-xylulose: CHEBI:17140; formula C5H10O5, charge 0; SMILES O=C(CO)[C@@H](O)[C@H](O)CO
- NADH [NADH(2−)]: CHEBI:57945; formula C21H27N7O14P2, charge -2; SMILES NC(=O)C1=CN([C@@H]2O[C@H](COP(=O)([O-])OP(=O)([O-])OC[C@H]3O[C@@H](n4cnc5c(N)ncnc54)[C@H](O)[C@@H]3O)[C@@H](O)[C@H]2O)C=CC1
- H(+) [hydron]: CHEBI:15378; formula H, charge 1; SMILES [H+]
Reaction SMILES (left to right): OC[C@@H](O)C(O)[C@H](O)CO.NC(=O)C1=CC=C[N+]([C@@H]2O[C@H](COP(=O)([O-])OP(=O)([O-])OC[C@H]3O[C@@H](N4C=NC5=C4N=CN=C5N)[C@H](O)[C@@H]3O)[C@@H](O)[C@H]2O)=C1>>O=C(CO)[C@@H](O)[C@H](O)CO.NC(=O)C1=CN([C@@H]2O[C@H](COP(=O)([O-])OP(=O)([O-])OC[C@H]3O[C@@H](N4C=NC5=C4N=CN=C5N)[C@H](O)[C@@H]3O)[C@@H](O)[C@H]2O)C=CC1.[H+]
Status: approved, chemically balanced.
Specific form of: a secondary alcohol + NAD(+) = a ketone + NADH + H(+) (RHEA:10740)

Enzymes curated in Swiss-Prot (3 proteins, 3 organisms):
- Klebsiella pneumoniae: dalD (O52720)
- Ralstonia nicotianae (strain ATCC BAA-1114 / GMI1000) (Ralstonia solanacearum): dalD (P58708)
- Yersinia pestis: dalD (P58709)

Literature: PMID:9461423, PMID:350825, PMID:13762204, PMID:13786517, PMID:4366026

Enzyme classification: EC 1.1.1.11, D-arabinitol 4-dehydrogenase
Gene Ontology function: GO:0047813 D-arabinitol 4-dehydrogenase activity
Cross-references: MetaCyc D-ARABINITOL-4-DEHYDROGENASE-RXN; KEGG R05604
Rhea entry RHEA:17921.
